Reaction: Palmitoyl-CoA + Z-Lys-OMe <-> Coenzyme A + N6-Palmitoyl Z-Lys-OMe (SABIO-RK)

Mycobacterium tuberculosis: Acyltransferases (EC 2.3.1), mbtK (P9WK15). Source: A genetic locus required for iron acquisition in Mycobacterium tuberculosis (PMID 16461464).
  Z-Lys-OMe + Palmitoyl-CoA => N6-Palmitoyl Z-Lys-OMe + Coenzyme A; recombinant; pH 8, 30 °C; Km(Palmitoyl-CoA) 1.95e-05 M, concentration(Palmitoyl-CoA) 1.5e-05 to 0.0004 M, concentration(unknown compound) 2e-05 M, concentration(Z-Lys-OMe) 0.001 M